XCC4129 - Xanthomonadales
Xanthomonadales, RegPrecise 3

Biological process: Sugar utilization
Regulator family: LacI
Regulator type: Transcription factor
Regulation mode: repressor
Genomes: Xanthomonas campestris pv. campestris str. ATCC 33913 (4 genes); Xanthomonas axonopodis pv. citri str. 306 (4 genes)
Most common sites: TCATGTAAGCGCTTGCAGTT

Regulated gene orthologs, most conserved first:
- XCC4129 (Transcriptional regulator, LacI family): 2 of 2 genomes (XCC4129, XAC4272)
- ompA (OmpA-related protein): 2 of 2 genomes (XCC4131, XAC4273)
- omp (Putative carbohydrate outer membrane transporter, TonB-dependent): 2 of 2 genomes (XCC4132, XAC4274)
- prnA (tryptophan halogenase): 2 of 2 genomes (XCC4133, XAC4275)
